In MI and MIRI, cardiomyocytes often exhibit impaired PI3K signaling pathways and overactivation of MAPK pathways, leading to excessive autophagy and the induction of RCD
Cardioprotective Effects of the Natural Antioxidant Epigallocatechin Gallate. Haiyang Li, et al. Antioxidants (Basel). 2025 Dec;14(12). PMC12729649, F2

In MI and MIRI, cardiomyocytes often exhibit impaired PI3K signaling pathways and overactivation of MAPK pathways, leading to excessive autophagy and the induction of RCD. EGCG mitigates this phenomenon through the mediation of miR-384, LncRNAGm4419, 14-3-3η protein, and ATG4C protein. In addition, EGCG increases the expression level of miR-30a, inhibits the hydrolysis of OPA1, and thereby suppresses mitochondrial apoptosis. EGCG reduces ACSL4 protein expression by increasing the expression level of miR-450b-5p, thereby inhibiting ferroptosis, and it reduces the stability of AIM2 mRNA by lowering the expression level of LncRNAMEG3, thereby inhibiting pyroptosis. The black arrows between the labels indicate a promoting effect while the red arrows represent an inhibitory effect

Text mining of the figure suggests these Homo sapiens genes: MTOR, MIR30A, OPA1, MIR384, ACSL4, ATG4C, AIM2
